Pathway figure: Pathway Diagram and Network Map of Benzoxazinoid Biosynthesis in Maize.Diagram of benzoxazinoid biosynthesis and associated pathways in maize (A)
Paper: A Global Coexpression Network Approach for Connecting Genes to Specialized Metabolic Pathways in Plants. Jennifer H. Wisecaver, et al. Plant Cell. 2017 May;29(5):944-959. PMC5466033, F7

Caption: Pathway Diagram and Network Map of Benzoxazinoid Biosynthesis in Maize.Diagram of benzoxazinoid biosynthesis and associated pathways in maize (A). Of the three indole-3-glycerol phosphate synthases (*), only GRMZM2G106950 is significantly coexpressed with benzoxazinoid biosynthesis genes (B). Similarly, each of the indole-3-glycerol phosphate lyases (†) are assigned to nonoverlapping modules for the production of benzoxazinoids (B), tryptophan (C), and volatile indole (D). Network maps were constructed as described in . Nodes and gene names are colored according to their known or putative function. Benzoxazinoid genes not recovered in modules are colored black.
